# conserved hypothetical protein (PA2150)

Organism: Pseudomonas aeruginosa PAO1
Location: Cytoplasmic
General function: double-strand break repair via nonhomologous end joining
Specific function: DNA binding

## Gene Ontology
Function: DNA binding
Process: double-strand break repair via nonhomologous end joining